# 2 Atrazine + Oxygen <=> 2 Deethylatrazine + 2 Acetaldehyde
KEGG reaction R05565

Equation
2 Atrazine + Oxygen <=> 2 Deethylatrazine + 2 Acetaldehyde

Compounds
Oxygen (C00007, O2)
Acetaldehyde (C00084, C2H4O)
Atrazine (C06551, C8H14ClN5)
Deethylatrazine (C06559, C6H10ClN5)

Substrate-product pairs
Atrazine / Deethylatrazine (RC00121)
Acetaldehyde / Atrazine (RC01426)

Pathways
Atrazine degradation (map00791)
Microbial metabolism in diverse environments (map01120)

Enzymes
(EC 1.14.15.-)

Comment
AtrA,ThcB,ThcC,ThcD
Atrazine monooxygenase
